MNXR95166: Alpha-N-arabinofuranosidase

Reaction: Alpha-L-Arabinan (3 subunits) (MNXM148045) + 2 H2O (WATER) = 3 aldehydo-L-arabinose (MNXM734859)
Not balanced or not checked.
Compounds:
- Alpha-L-Arabinan (3 subunits) (MNXM148045; biggM:araban__L)
- H2O (WATER; mnx:WATER), H2O, charge 0, SMILES [H]O[H]
- aldehydo-L-arabinose (MNXM734859; chebi:6182), C5H10O5, charge 0, SMILES O=C[C@H](O)[C@@H](O)[C@@H](O)CO

The same reaction in each source database:
- BiGG ABFA (Alpha-N-arabinofuranosidase): 3 L-Arabinose = 2 H2O H2O + Alpha-L-Arabinan (3 subunits)
